MNXR151752: Sepiapterin reductase

Reaction: 5,6,7,8-tetrahydrobiopterin (MNXM1364258) + 2 NADP(+) (MNXM5) = 2 H(+) (MNXM1) + 6-pyruvoyl-5,6,7,8-tetrahydropterin (MNXM722720) + 2 NADPH (MNXM738702)
Mass and charge balanced.
Compounds:
- 5,6,7,8-tetrahydrobiopterin (MNXM1364258; chebi:15372), C9H15N5O3, charge 0, SMILES CC(O)C(O)C1CNC2=C(N1)C(=O)NC(N)=N2
- NADP(+) (MNXM5; chebi:58349), C21H25N7O17P3, charge -3, SMILES NC(=O)C1=CC=C[N+]([C@@H]2O[C@H](COP(=O)([O-])OP(=O)([O-])OC[C@H]3O[C@@H](N4C=NC5=C4N=CN=C5N)[C@H](OP(=O)([O-])[O-])[C@@H]3O)[C@@H](O)[C@H]2O)=C1
- H(+) (MNXM1; mnx:PROTON), H, charge 1, SMILES [H+]
- 6-pyruvoyl-5,6,7,8-tetrahydropterin (MNXM722720; chebi:136564), C9H11N5O3, charge 0, SMILES CC(=O)C(=O)[C@H]1CNC2=C(N1)C(=O)NC(N)=N2
- NADPH (MNXM738702; chebi:57783), C21H26N7O17P3, charge -4, SMILES NC(=O)C1=CN([C@@H]2O[C@H](COP(=O)([O-])OP(=O)([O-])OC[C@H]3O[C@@H](N4C=NC5=C4N=CN=C5N)[C@H](OP(=O)([O-])[O-])[C@@H]3O)[C@@H](O)[C@H]2O)C=CC1
EC numbers: 1.1.1.153 (sepiapterin reductase (L-erythro-7,8-dihydrobiopterin forming))

The same reaction in each source database:
- BiGG SPR (Sepiapterin reductase): 2 Nicotinamide adenine dinucleotide phosphate + Tetrahydrobiopterin = 2 H+ + 2 Nicotinamide adenine dinucleotide phosphate - reduced + 6-Pyruvoyl-5,6,7,8-tetrahydropterin
- BiGG SPRn (Sepiapterin reductase, nuclear): 2 Nicotinamide adenine dinucleotide phosphate + Tetrahydrobiopterin = 2 H+ + 6-Pyruvoyl-5,6,7,8-tetrahydropterin + 2 Nicotinamide adenine dinucleotide phosphate - reduced
